Brain
Organism: Homo sapiens
Source: PanglaoDB, organ

Members (1183):
- A2M, AAK1, AANAT, AATF, ABAT, ABCC5, ABHD2, ABLIM3, ABR, ACBD5, ACHE, ACLY, ACSBG1, ACSL4, ACSL6, ADAMTS4, ADARB1, ADCY1, ADCY8, ADD2, ADGRA1, ADGRB1, ADGRL2, ADM, ADORA2A, ADRA1B, ADRB1, ADRB2, AEBP1, AGA, AGAP1, AGER, AGR2, AGRP, AGT, AHNAK2, AIF1, AIM2, AK7, AK8, AKAP7, AKAP8L, ALDH1A2, ALDH1L1, ALDOC, ALX4, ANGPT1, ANGPTL2, ANLN, APBB1IP
- APOC3, APOD, APOE, AQP1, AQP4, ARHGAP21, ARHGDIG, ARID4A, ARRDC2, ARSG, ART3, ARX, ASB4, ASCL1, ASCL2, ASMT, ASPA, ATF6B, ATG12, ATL1, ATP13A2, ATP2B2, ATP6V0A1, ATP6V1H, ATP7A, ATXN1, AVIL, AVP, AXIN2, B3GALT1, B3GAT2, BACE1, BAG3, BARHL2, BBC3, BCAS1, BCHE, BCL2, BDKRB2, BEX1, BEX2, BICD2, BIN2, BMP7, BRCA1, BRINP1, BTBD10, BTBD17, BYSL, C1QB
- C1QL1, C5AR1, CACNA1E, CACNA1F, CACNA1I, CACNA2D1, CACNA2D2, CACNB1, CACNB3, CACNB4, CACNG2, CACNG7, CADM4, CADPS2, CALB1, CALB2, CALCA, CALCB, CALML4, CALN1, CAMK2A, CAMK2N1, CAMK4, CAMKV, CASK, CATIP, CBARP, CBLN1, CBX3, CCDC136, CCDC184, CCDC28B, CCDC85C, CCDC92, CCK, CCKAR, CCKBR, CCL3, CCL4, CCM2, CCN2, CCN3, CCND2, CCR5, CCR7, CCRL2, CD180, CD3E, CD3G, CD40
- CD53, CD82, CDC42EP4, CDH1, CDH4, CDHR1, CDK14, CDK17, CDK5, CDKL5, CDO1, CEBPA, CELF6, CELSR2, CERK, CFAP126, CFAP144P1, CFAP44, CFAP54, CFAP65, CGA, CHAT, CHD6, CHEK2, CHGA, CHMP1A, CHN1, CHODL, CHRNA3, CHRNA6, CHRNB3, CHRNB4, CHST1, CIB2, CIMAP1B, CIMAP3, CIMIP2B, CKMT1A, CLASP2, CLDN1, CLDN10, CLDN11, CLDN14, CLDN19, CLDN2, CLDN9, CLEC10A, CLEC3B, CLGN, CLIC6
- CLSTN2, CLSTN3, CMIP, CMTM5, CMTM6, CNGA1, CNGA3, CNGB1, CNP, CNPY1, CNR1, CNRIP1, CNTF, CNTNAP2, COL23A1, COL25A1, COLEC12, COPG1, CPEB4, CPLX1, CPNE3, CPNE4, CPNE5, CPNE6, CREB1, CREB5, CREBRF, CREM, CRH, CRHR1, CROCC, CRX, CRYAB, CRYGN, CRYM, CSDC2, CSF1R, CSF3, CSF3R, CSPG4, CSPG5, CSPP1, CTHRC1, CTSS, CTTNBP2, CTXN2, CUL5, CUX2, CX3CR1, CXCL1
- CXCL14, CXCL8, CXCR5, CYFIP1, CYTH4, DAB1, DACH1, DACT1, DAO, DBH, DBNDD2, DBX1, DCAF7, DCN, DCTN1, DCX, DDC, DDN, DEPTOR, DGKB, DGKH, DGKZ, DHCR24, DHRS3, DIABLO, DIO2, DIPK1B, DISP2, DLG4, DLGAP1, DLL3, DLX1, DLX2, DLX5, DNAH12, DNAJC6, DNER, DNM3, DPF1, DPP10, DPY19L1, DRAXIN, DRC12, DRD2, DRD4, DRGX, DTD1, DTX1, DUSP15, DUSP26
- DYNC1I1, DYNC2I1, DYNLRB2, DZANK1, EBF3, EDIL3, EDNRB, EFNA2, EFNA3, EFNB3, EGFL8, EGFR, EGR1, EID2, ELAVL3, ELMO1, ELOVL7, EML1, EML5, EMX1, EMX2, EN1, ENKUR, ENO2, ENPP2, ENPP6, ENTPD1, ENTPD2, ENTREP3, EOMES, EPHA3, EPHA4, EPHA7, EPHB1, EPN2, EPO, EPOR, ERBB4, ERC2, ERMN, ESM1, ETS1, ETV1, ETV5, EVC2, EVX1, EVX2, EZH2, FA2H, FABP7
- FAM181B, FAM216B, FAM81A, FASN, FAT3, FBLN2, FBXO11, FBXO44, FBXW11, FBXW7, FCGR1A, FCGR3A, FCGR3B, FCHSD2, FEV, FEZF2, FGF1, FGF10, FGF12, FGF13, FGFR2, FGFR3, FKBP1B, FLRT3, FLYWCH1, FMO1, FOS, FOXA2, FOXC1, FOXC2, FOXD2, FOXJ1, FRRS1L, FRYL, FRZB, FSD1, FSHB, FUT9, FXYD7, FYN, FZD2, GABBR2, GABRA1, GABRA4, GABRA5, GABRG2, GAD1, GAD2, GADD45B, GAL
- GALC, GALNT14, GALNT9, GALNTL6, GAMT, GATA2, GCNT2, GDA, GDAP1, GDF10, GDF5, GFAP, GFRA3, GGT7, GH1, GHSR, GJA1, GJB1, GJB6, GJC2, GJC3, GLI3, GLS, GLUL, GMPPA, GNAI1, GNB3, GNG13, GNG2, GNG4, GNGT1, GNGT2, GNL3L, GNRHR, GPATCH8, GPHN, GPR162, GPR17, GPR183, GPR34, GPR37, GPR37L1, GPR50, GPR62, GPR88, GPRASP2, GPSM1, GRIA1, GRIA3, GRIA4
- GRID2, GRIN1, GRIN2B, GRIN2D, GRIN3A, GRIP1, GRM1, GRM3, GRM5, GSTA4, HAP1, HAPLN2, HAR1A, HCN1, HDAC11, HDAC6, HDC, HEPACAM, HEPACAM2, HES5, HIVEP2, HLF, HMG20A, HOMER2, HOPX, HOXC8, HPCA, HPCAL4, HPGDS, HSPA12A, HSPA2, HSPB6, HSPB8, HTR2C, HTR3A, HTRA1, ICAM5, ID4, IDS, IFI44, IFIT1, IFIT3, IGF1, IGF1R, IGF2, IGFBP2, IGFBP3, IGFBP5, IGFBPL1, IGLON5
- IGSF1, IGSF21, IL10RA, IL17A, IL21R, IL23A, IL33, IL6, ILDR2, INAFM1, INAFM2, INSYN2A, INTS6L, IQCG, IRX5, IRX6, ISCA1, ISG15, ISL1, ISL2, ISOC1, ITGA6, ITGAM, ITGAX, ITGB1, ITGB4, ITGB5, ITIH3, ITPR2, ITPR3, JAK2, KCNA1, KCNA2, KCNAB2, KCNB1, KCNB2, KCNC1, KCNC2, KCND2, KCND3, KCNH7, KCNIP2, KCNIP3, KCNJ10, KCNJ6, KCNK1, KCNK9, KCNMA1, KCNN4, KCNQ2
- KCNQ3, KCNQ5, KCTD8, KIF13B, KIF6, KIFBP, KL, KLHDC8A, KLHL2, KLK3, KLK6, KMT2C, KRT15, L1CAM, LAD1, LAG3, LAIR1, LAMC1, LCAT, LCN2, LGI4, LHB, LHFPL3, LHFPL5, LHX1, LHX2, LHX3, LHX5, LHX6, LHX9, LINGO1, LINGO2, LMO3, LMX1B, LNPK, LPCAT2, LPGAT1, LRP8, LRRC23, LTC4S, LUM, LUZP2, LYNX1, LYPD1, LZTFL1, MAB21L2, MAFB, MAG, MAGEE1, MAP2
- MAP7D2, MAP9, MAPK1, MAPK7, MAPK8, MAPK8IP2, MARK2, MATK, MATN2, MATN4, MBP, MCAM, MECP2, MEG3, MEIG1, MEIS2, MERTK, MEST, METRN, MGAT5, MIAT, MNX1, MOG, MPZ, MRC2, MRPS35, MRTFB, MTUS2, MYB, MYBPC1, MYO16, MYO1D, MYO1F, MYO5A, MYRF, NANOS1, NAPG, NARF, NAT14, NBEA, NCALD, NCAM1, NCAN, NDN, NDNF, NDRG1, NECAB2, NECAB3, NEFH, NEFM
- NEGR1, NELL1, NES, NEU4, NEUROD1, NEUROD4, NEUROD6, NEUROG1, NEUROG2, NF1, NF2, NFATC3, NFE2L3, NGF, NGFR, NHLH1, NHLH2, NICN1, NINJ2, NIPAL4, NKAIN3, NKAIN4, NKTR, NKX2-1, NKX2-2, NKX6-1, NKX6-2, NMB, NME9, NMT1, NNAT, NOS1, NOTCH1, NOTCH3, NPC1, NPFF, NPTXR, NPY, NR4A2, NRG1, NRGN, NRIP3, NRN1, NRSN2, NRXN3, NSMCE3, NTN1, NTNG1, NTRK1, NTRK3
- NTSR2, NUCB2, NUDT2, NWD2, NXPH1, NXPH4, O55186, O70354, OGFOD1, OLFML3, OLIG1, OLIG2, OLIG3, OMG, OMP, OPALIN, OPRM1, OTULINL, OTX1, OXR1, OXTR, P08074, P20826, P22272, P28651, P2RX7, P2RY1, P2RY12, P2RY13, P2RY6, P61215, P62838, PABPN1, PACSIN1, PARM1, PARP12, PAX2, PAX6, PAX7, PBK, PBX1, PCBP3, PCDH15, PCF11, PCLO, PCP4, PCP4L1, PCSK1, PCSK2, PDE10A
- PDE1A, PDE1B, PDE2A, PDE4A, PDE5A, PDE6B, PDE6C, PDE8A, PDE9A, PDGFD, PDGFRA, PDP1, PENK, PEX5L, PF4, PHF1, PHF24, PIANP, PIEZO2, PIRT, PITX1, PITX2, PITX3, PKP4, PLA2G7, PLCB4, PLEKHH1, PLEKHH2, PLLP, PLP1, PLTP, PLXNA1, PLXNB1, PLXNB2, PMEPA1, PMP22, PNCK, PNISR, PNMA8A, PNMT, PNOC, PNPLA2, POMC, POU1F1, POU2F2, POU3F1, POU3F4, POU4F1, POU4F2, POU6F2
- PPM1E, PPP1R14C, PPP1R17, PPP1R1B, PPP1R1C, PPP1R9A, PQBP1, PRDM12, PRDX6, PRKCA, PRKCB, PRKCD, PRKCG, PRKCZ, PRKG1, PRKX, PRL, PRLR, PRMT2, PROK2, PROKR2, PROM1, PROS1, PROX1, PRPH, PRSS12, PRSS56, PRUNE2, PRX, PSD3, PTAFR, PTCH1, PTGDS, PTGS1, PTK2B, PTN, PTPN11, PTPN3, PTPN4, PTPRO, PVALB, Q08731, Q6DFV6, Q8CI85, Q8K1T6, Q8K4K1, Q8VCT4, Q9DB38, Q9JJP2, RAB11FIP2
- RAB15, RAB26, RAB27A, RAB3B, RABL2A, RABL2B, RALGPS2, RAMP3, RARRES2, RASGRF1, RAX, RB1CC1, RBFOX3, RBM3, RBPMS, RBPMS2, RCN3, RELN, RERE, RESP18, RFX2, RGCC, RGMA, RGMB, RGS10, RGS17, RGS7BP, RHBDD2, RIIAD1, RIMS3, RIN1, RIPOR2, RIT2, RLBP1, RND2, RND3, RNF138, RNF220, RNPC3, RNU1-1, ROBO1, ROM1, RORA, RORB, RPRML, RSPH1, RTN2, RTN4, RUFY2, RXRG
- RYR2, S100A6, S100A8, S100A9, S100B, S1PR1, S1PR5, SACS, SAFB, SAFB2, SAG, SALL1, SALL3, SATB2, SCAMP1, SCAPER, SCGN, SCN10A, SCN1A, SCN2A, SCN2B, SCN7A, SCN8A, SCN9A, SCRG1, SCRT1, SEC14L5, SEMA3B, SEMA3C, SEMA3E, SEMA4D, SEPTIN4, SEPTIN9, SERPINI1, SEZ6L2, SFSWAP, SFXN5, SGIP1, SGK2, SGK3, SHANK2, SHD, SHISA2, SHISA6, SHISA8, SHISA9, SHOX2, SIM1, SIRT1, SIX3
- SIX6, SKI, SLC11A1, SLC12A5, SLC12A7, SLC13A4, SLC16A1, SLC16A2, SLC17A6, SLC17A7, SLC17A8, SLC18A2, SLC18A3, SLC1A1, SLC1A2, SLC1A3, SLC1A6, SLC22A15, SLC22A3, SLC23A2, SLC24A2, SLC24A3, SLC25A19, SLC25A28, SLC25A29, SLC25A36, SLC25A38, SLC25A46, SLC25A47, SLC26A11, SLC29A4, SLC2A12, SLC2A5, SLC30A9, SLC31A1, SLC32A1, SLC36A1, SLC36A4, SLC39A11, SLC39A12, SLC47A1, SLC4A10, SLC4A2, SLC4A4, SLC4A5, SLC5A7, SLC6A1, SLC6A11, SLC6A17, SLC6A2
- SLC6A3, SLC6A4, SLC6A5, SLC6A6, SLC6A9, SLC7A10, SLC9B2, SLCO2B1, SLIT1, SLITRK5, SMAD1, SMAD3, SMIM18, SMOC2, SNAP25, SNCG, SNHG11, SNPH, SNX16, SOCS3, SOSTDC1, SOX1, SOX10, SOX2, SOX3, SOX5, SOX8, SOX9, SP7, SP8, SP9, SPEF2, SPHK1, SPINK8, SPOCK1, SPOCK3, SPRR1A, SPRY1, SPTY2D1, SRGAP1, SRGAP3, SRR, SRRM3, SSPOP, SST, SSTR1, SSTR2, ST18, ST3GAL5, ST8SIA3
- STIM2, STING1, STMN1, STMN2, STOML1, STOML3, STX1A, SURF1, SUSD3, SV2B, SYN1, SYNE1, SYNM, SYNPR, SYT1, SYT13, SYT16, SYT2, SYT5, SYT7, TAC1, TACC3, TACR1, TAGLN, TBCK, TBR1, TBRG1, TBXAS1, TCEAL1, TCEAL3, TCEAL5, TCEAL6, TCIRG1, TEAD1, TEKT1, TEKT4, TENM1, TESC, TF, TFF3, TGFA, TGFB2, TGFBR1, TH, THEM4, TIMELESS, TLN2, TLR3, TLR4, TM4SF1
- TMEM100, TMEM107, TMEM119, TMEM125, TMEM130, TMEM132D, TMEM163, TMEM170B, TMEM179, TMEM191C, TMEM212, TMEM278, TMEM59L, TMEM63A, TMEM91, TMTC4, TNF, TNFAIP8L3, TNR, TOX2, TOX3, TPH1, TPH2, TREM2, TRH, TRIL, TRIM32, TRIM44, TRIM71, TRIM9, TRIP11, TRO, TSHB, TSHZ1, TSPAN15, TST, TTC21B, TTLL1, TTR, TUBB3, TYRO3, UCP2, UFL1, USP18, VAMP1, VAV1, VCAM1, VCAN, VEGFD, VGF
- VIM, VIP, VLDLR, VSNL1, VSX2, VTN, VWA5A, WFIKKN2, WNT3, WNT7B, WRAP73, WT1, YDJC, YWHAZ, YY2, ZBED4, ZCCHC12, ZCCHC7, ZDBF2, ZDHHC17, ZDHHC2, ZDHHC22, ZDHHC9, ZEB2, ZIC1, ZIC2, ZIC3, ZIC4, ZIM3, ZMYND10, ZMYND11, ZNF445, ZRSR2P1